Pathway figure: Carney Complex: an update
Paper: Carney Complex: an update. Ricardo Correa, et al. Eur J Endocrinol. ;173(4):M85-M97. PMC4553126, F2

Caption: Receptor activation (ligand binding) makes Ga to exchange GDP to GTP, Ga is then freed from the Gβ-Gγ dimer and activates adenyl cyclase (AC). Activated AC produces cAMP from ATP, cAMP causes dissociation of the inactive protein kinase A (PKA) tetramer and then the catalytic subunits are freed to mediate serine-threonine phosphorylation of target molecules, including CREB. PRKAR1A inactivating mutations in Carney complex patients will result in less binding of the catalytic to the regulatory subunits and excessive cAMP signaling.
